iSynCJ816: Transport, Glycosomal
Organism: Synechocystis sp. PCC 6803
1 reaction.
The model file names no subsystems; reactions are grouped by the subsystem or pathway that their identifiers have in BiGG, VMH, KEGG or MetaCyc, so a group may be only a fragment of its pathway.

1. 3-Phospho-D-glycerate transport, glycosome to cytosol
   3-Phospho-D-glycerate [peroxisome/glyoxysome] <-> 3-Phospho-D-glycerate [cytosol]
   MetaNetX MNXR94974